Pathway: L-arginine biosynthesis
Organism: Methanocella arvoryzae (strain DSM 22066 / NBRC 105507 / MRE50)

Class: Amino-acid biosynthesis

Sub-pathway: L-arginine from L-ornithine and carbamoyl phosphate
Step 3 of 3: Argininosuccinate lyase, gene argH (UNCMA_24420), UniProt Q0W7A4, EC 4.3.2.1
  2-(N(omega)-L-arginino)succinate = fumarate + L-arginine [RHEA:24020]
  Location: Cytoplasm
  Evidence for the pathway: by sequence model

Sub-pathway: N(2)-acetyl-L-ornithine from L-glutamate
Step 2 of 4: Acetylglutamate kinase, gene argB (UNCMA_02180), UniProt Q0W0P5, EC 2.7.2.8
  N-acetyl-L-glutamate + ATP = N-acetyl-L-glutamyl 5-phosphate + ADP [RHEA:14629]
  Location: Cytoplasm
  Function: Catalyzes the ATP-dependent phosphorylation of N-acetyl-L-glutamate.
  Evidence for the pathway: by sequence model
Step 3 of 4: N-acetyl-gamma-glutamyl-phosphate reductase, gene argC (UNCMA_30760), UniProt Q0W932, EC 1.2.1.38
  N-acetyl-L-glutamate 5-semialdehyde + phosphate + NADP(+) = N-acetyl-L-glutamyl 5-phosphate + NADPH + H(+) [RHEA:21588]
  Location: Cytoplasm
  Function: Catalyzes the NADPH-dependent reduction of N-acetyl-5-glutamyl phosphate to yield N-acetyl-L-glutamate 5-semialdehyde.
  Evidence for the pathway: by sequence model
